4-Nitrobenzoic acid (cpd19889) in ModelSEED biochemistry

formula C7H4NO4, charge -1, mass 167.0; SMILES O=C([O-])c1ccc([N+](=O)[O-])cc1; InChIKey OTLNPYWUJOZPPA-UHFFFAOYSA-M

Synonyms: 4-nitrobenzoate; 4NBZate; p-nitrobenzoic acid; p-Nitrobenzoic acid; p-nitrobenzoate

KEGG C18625; MetaCyc CPD-704; ChEBI 142863

Formed in:
- H2O + NAD + 4-nitrobenzaldehyde <=> NADH + 2 H+ + 4-Nitrobenzoic acid (rxn20713, EC 1.2.1.29)
- O2 + 4-hydroxylaminobenzoate <=> H2O + 4-Nitrobenzoic acid (rxn22534)
- 2 O2 + 2 H+ + ABEE + Donor-H2 <=> 2 H2O + 4-Nitrobenzoic acid + Sulfur-Acceptors (rxn54570)
- 2 O2 + ABEE + Donor-H2 <=> 2 H2O + 4-Nitrobenzoic acid + Acceptor (rxn58617)
Consumed in:
- 2 H+ + 4-Nitrobenzoic acid + 2 NADH-P-OR-NOP <=> H2O + 4-hydroxylaminobenzoate + 2 NAD-P-OR-NOP (rxn20714, EC 1.7.1.-)
- 2 NADPH + 2 H+ + 4-Nitrobenzoic acid => H2O + 2 NADP + 4-hydroxylaminobenzoate (rxn37016, EC 1.7.1.-)
- 2 NADH + 2 H+ + 4-Nitrobenzoic acid => H2O + 2 NAD + 4-hydroxylaminobenzoate (rxn37017, EC 1.7.1.-)
- ATP + CoA + 4-Nitrobenzoic acid <=> PPi + AMP + 4-nitrobenzoyl-CoA (rxn58001)